Reactions and enzymes of one metabolic pathway
- lysine 2,3-aminomutase (EC 5.4.3.2) [Bacillus subtilis subsp. subtilis str. 168 kamA]: L-lysine = (3S)-3,6-diaminohexanoate
   note: radical intermediate; natural substrates
   ids: KEGG R00461; MetaCyc LYSINE-23-AMINOMUTASE-RXN; BRENDA BR26
- L-erythro-3,5-diaminohexanoate dehydrogenase (EC 1.4.1.11): L-erythro-3,5-diaminohexanoate + H2O + NAD+ = (S)-5-amino-3-oxohexanoate + NH3 + NADH + H+
   note: natural substrates
   ids: KEGG R03349; MetaCyc 1.4.1.11-RXN; BRENDA BR36859
- phosphate butyryltransferase (EC 2.3.1.19) [Bacillus subtilis subsp. subtilis str. 168 yqiS]; phosphate propanoyltransferase (EC 2.3.1.222); phosphate acetyltransferase (EC 2.3.1.8) [Escherichia coli K-12 eutD, pta; Bacillus subtilis subsp. subtilis str. 168 pta]: acetyl-CoA + phosphate = CoA + acetyl phosphate
   note: natural substrates
   ids: KEGG R00230; MetaCyc PHOSACETYLTRANS-RXN; SABIO-RK 72; BRENDA BR44082
- acetyl-CoA C-myristoyltransferase (EC 2.3.1.155) [Homo sapiens SCP2, ACAA1; Mus musculus Scp2, Acaa1a, Acaa1b]; acetyl-CoA C-acyltransferase (EC 2.3.1.16) [Homo sapiens HADHB, SCP2, ACAA1, ACAA2; Mus musculus Hadhb, Scp2, Acaa1a, Acaa1b, Acaa2; Saccharomyces cerevisiae S288C POT1; Escherichia coli K-12 fadA, fadI; Arabidopsis thaliana KAT1, PED1, KAT5; Bacillus subtilis subsp. subtilis str. 168 fadA]; [acyl-carrier-protein] S-acetyltransferase (EC 2.3.1.38) [Homo sapiens FASN; Mus musculus Fasn; Saccharomyces cerevisiae S288C FAS1]; acetyl-CoA C-acetyltransferase (EC 2.3.1.9) [Homo sapiens ACAT2, ACAA1, ACAT1, ACAA2; Mus musculus Acat2, Acaa1a, Acaa1b, Acat1, Acaa2; Saccharomyces cerevisiae S288C ERG10; Escherichia coli K-12 atoB, yqeF; Arabidopsis thaliana ACCT1, ACCT2; Bacillus subtilis subsp. subtilis str. 168 mmgA]; hydroxymethylglutaryl-CoA reductase (NADPH) (EC 1.1.1.34) [Homo sapiens HMGCR; Mus musculus Hmgcr; Saccharomyces cerevisiae S288C HMG1, HMG2; Arabidopsis thaliana HMG1, HMG2]: 2 acetyl-CoA = CoA + acetoacetyl-CoA
   note: natural substrates
   ids: KEGG R00238; MetaCyc ACETYL-COA-ACETYLTRANSFER-RXN; SABIO-RK 531; BRENDA BR44092
- 3-keto-5-aminohexanoate cleavage enzyme (EC 2.3.1.247): (5S)-5-amino-3-oxohexanoate + acetyl-CoA = L-3-aminobutanoyl-CoA + acetoacetate
   note: natural substrates
   ids: MetaCyc R125-RXN; BRENDA BR51399
- acetate kinase (EC 2.7.2.1) [Escherichia coli K-12 ackA, eutP, eutQ; Bacillus subtilis subsp. subtilis str. 168 ackA]; propionate kinase (EC 2.7.2.15) [Escherichia coli K-12 tdcD]; carbamate kinase (EC 2.7.2.2) [Escherichia coli K-12 allK]; phosphoribosylglycinamide formyltransferase 1 (EC 2.1.2.2) [Homo sapiens GART; Mus musculus Gart; Saccharomyces cerevisiae S288C ADE8; Escherichia coli K-12 purN; Arabidopsis thaliana PUR3; Bacillus subtilis subsp. subtilis str. 168 purN]: ATP + acetate = ADP + acetyl phosphate
   note: natural substrates
   ids: KEGG R00315; MetaCyc ACETATEKIN-RXN; SABIO-RK 71; BRENDA BR47820
- butyrate-acetoacetate CoA-transferase (EC 2.8.3.9): butanoyl-CoA + acetoacetate = butanoate + acetoacetyl-CoA
   note: natural substrates
   ids: KEGG R01365; MetaCyc 2.8.3.9-RXN; SABIO-RK 1567; BRENDA BR47924
- butanoyl-CoA dehydrogenase complex (NAD+, ferredoxin) (EC 1.3.1.109): butanoyl-CoA + 2 NAD+ + 2 reduced ferredoxin [iron-sulfur] cluster = (E)-but-2-enoyl-CoA + 2 NADH + 2 oxidized ferredoxin [iron-sulfur] cluster
   note: natural substrates, generic, protein
   ids: MetaCyc RXN-16834; BRENDA BR53263
- 3-Aminobutyryl-CoA ammonia-lyase (EC 4.3.1.14): L-3-aminobutyryl-CoA = crotonoyl-CoA + NH3
   note: natural substrates
   ids: KEGG R03030; MetaCyc 4.3.1.14-RXN; BRENDA BR485
- lysine 5,6-aminomutase (EC 5.4.3.3): (3S)-3,6-diaminohexanoate = (3S,5S)-3,5-diaminohexanoate
   note: natural substrates
   ids: KEGG R03275; MetaCyc BETA-LYSINE-56-AMINOMUTASE-RXN; BRENDA BR27
Gene names in square brackets are Swiss-Prot proteins with that EC number.

Pathway: L-lysine fermentation to acetate and butanoate (MetaCyc pathway; reactions matched in BKMS-react)